C1b-C2b:*-*:C1a+C1c-C1a+C2b; C1c-C2b:C6a-*:C1b+C5a-C2b+C5a
KEGG reaction class RC02481 (atom-type changes at the reaction centre, the different atoms and the matched atoms)

## Substrate-product pairs
  Crotonoyl-CoA / (2S)-Ethylmalonyl-CoA

## Reactions
  (2S)-Ethylmalonyl-CoA + NADP+ <=> Crotonoyl-CoA + CO2 + NADPH + H+ (R09291)
